IYD (Homo sapiens): relations recorded in Comparative Toxicogenomics Database

IYD controls consumption of NADP [PMID 33352258]; monoiodotyrosine [PMID 33352258].
IYD is affected by 1,2-dinitrobenzene [PMID 33352258]; 1,4-bis(2-ethylhexyl) sulfosuccinate [PMID 33352258]; 1-monomyristin [PMID 33352258]; 2,2',4,5'-Tetrabromodiphenyl ether [PMID 24012475]; 2,2'-Methylenebis(4-methyl-6-tert-butylphenol) [PMID 33352258]; 2,3,7,8-tetrachlorodibenzodioxine [PMID 22298810]; 2,4,5-trichlorophenol [PMID 33352258]; 2,4-di-tert-butylphenol [PMID 33352258]; 2,6-di-tert-butylphenol [PMID 33352258]; 3,3',4',5-tetrachlorosalicylanilide [PMID 33352258]; 3,3',5,5'-tetrabromobisphenol A [PMID 33352258]; 3-nitrotyrosine [PMID 33352258]; 4,5-dichloro-2-n-octyl-3(2H)-isothiazolone [PMID 33352258]; 4-nonylphenol [PMID 33352258]; 4-octylphenol [PMID 33352258]; 4-tert-octylphenol [PMID 33352258]; Bisphenol A diglycidyl ether [PMID 33352258]; Brilliant Blue [PMID 33352258]; DDT [PMID 33352258]; Dichlorophen [PMID 33352258]; Didecyldimethylammonium [PMID 33352258]; Dodecyl gallate [PMID 33352258]; Fast green FCF [PMID 33352258]; Heptyl p-hydroxybenzoate [PMID 33352258]; Methylbenzethonium chloride [PMID 33352258].
IYD is affected by O-methyleugenol [PMID 32234424]; Resveratrol [PMID 23557933]; Rosiglitazone [PMID 25572481]; Sirius red 4B [PMID 33352258]; Tetrachlorobisphenol A [PMID 33352258]; aflatoxin B1 [PMID 27153756]; benzbromarone [PMID 24012475]; benzo[a]pyrene [PMID 27901495, 32234424]; bithionol [PMID 33352258]; bromophenol blue [PMID 33352258]; calcitriol [PMID 21592394]; cetyltrimethylammonium ion [PMID 33352258]; chlordecone [PMID 33352258]; chlorhexidine [PMID 33352258]; clomiphene [PMID 33352258]; cyclosporin A [PMID 19770486, 20106945]; dibutyl phthalate [PMID 33352258]; dicofol [PMID 33352258]; dinocap [PMID 33352258]; dodecylbenzenesulfonic acid [PMID 33352258]; dodecyltrimethylammonium ion [PMID 33352258]; eosin YS dye [PMID 33352258]; erythrosin B [PMID 24012475]; flusalan [PMID 33352258]; hexadecanoic acid [PMID 33352258].
IYD is affected by linoleic acid [PMID 33352258]; masoprocol [PMID 33352258]; methyl linoleate [PMID 33352258]; methylene blue [PMID 33352258]; methyltrioctylammonium chloride [PMID 33352258]; morin [PMID 33352258]; nitrofurazone [PMID 33352258]; octyl gallate [PMID 33352258]; oleic acid [PMID 33352258]; paracetamol [PMID 29067470]; perfluorodecanoic acid [PMID 33352258]; perfluorooctane-1-sulfonic acid [PMID 33352258]; perfluoroundecanoic acid [PMID 33352258]; phthalaldehyde [PMID 33352258]; polybromobiphenyl [PMID 24012475]; polychlorobiphenyl [PMID 24012475]; riboflavin [PMID 33352258]; rose bengal [PMID 24012475]; sodium arsenite [PMID 29301061]; sodium dodecyl sulfate [PMID 33352258]; sodium myristyl sulfate [PMID 33352258]; tamoxifen [PMID 33352258]; testosterone [PMID 21592394]; tetradecanoic acid [PMID 33352258]; tribromosalicylanilide [PMID 33352258].
IYD is affected by triclosan [PMID 24012475, 33352258]; triflumizole [PMID 33352258]; troglitazone [PMID 33352258]; zoledronic acid [PMID 24714768].